SB 269970
Homo sapiens, Comparative Toxicogenomics Database, MeSH C404922

SB 269970 binds to protein:
- HTR7 (PMID 20827463)

Interactions in context:
- SB 269970 inhibits the reaction [Risperidone binds to and results in decreased activity of HTR7 protein] (PMID 20827463)
